phosphatidyl-1D-myo-4-inositol, yeast specific (cpd15288) in ModelSEED biochemistry

formula C11H16O16P2R2, charge -2, mass 468.0

BiGG ptd4ino_SC

Formed in:
- ATP + 0.01 1-Phosphatidyl-myo-inositol <=> ADP + 0.01 phosphatidyl-1D-myo-4-inositol, yeast specific (rxn09537)
- phosphatidyl-1D-myo-4-inositol, yeast specific [inside] <=> phosphatidyl-1D-myo-4-inositol, yeast specific [outside] (rxn09809)
- H2O + 0.01 Phosphatidylinositol-4,5-bisphosphate <=> Phosphate + 0.01 phosphatidyl-1D-myo-4-inositol, yeast specific (rxn13380)
- ATP + 0.01 Phosphatidylinositol <=> ADP + H+ + 0.01 phosphatidyl-1D-myo-4-inositol, yeast specific (rxn39087)
Consumed in:
- ATP + 0.01 phosphatidyl-1D-myo-4-inositol, yeast specific <=> ADP + 0.01 Phosphatidylinositol-4,5-bisphosphate (rxn09539)